RHEA:43240: 1,2-di-(9Z,12Z-octadecadienoyl)-sn-glycero-3-phosphate + H2O = 1,2-di-(9Z,12Z-octadecadienoyl)-sn-glycerol + phosphate

Participants:
- 1,2-di-(9Z,12Z-octadecadienoyl)-sn-glycero-3-phosphate [1,2-dilinoleoyl-sn-glycero-3-phosphate(2−)]: CHEBI:77128; formula C39H67O8P, charge -2; SMILES CCCCC/C=C\C/C=C\CCCCCCCC(=O)OC[C@H](COP(=O)([O-])[O-])OC(=O)CCCCCCC/C=C\C/C=C\CCCCC
- H2O [water]: CHEBI:15377; formula H2O, charge 0; SMILES O
- 1,2-di-(9Z,12Z-octadecadienoyl)-sn-glycerol [1,2-dilinoleoyl-sn-glycerol]: CHEBI:77127; formula C39H68O5, charge 0; SMILES CCCCC/C=C\C/C=C\CCCCCCCC(=O)OC[C@H](CO)OC(=O)CCCCCCC/C=C\C/C=C\CCCCC
- phosphate [hydrogenphosphate]: CHEBI:43474; formula HO4P, charge -2; SMILES O=P([O-])([O-])O
Reaction SMILES (left to right): CCCCC/C=C\C/C=C\CCCCCCCC(=O)OC[C@H](COP(=O)([O-])[O-])OC(=O)CCCCCCC/C=C\C/C=C\CCCCC.[H]O[H]>>CCCCC/C=C\C/C=C\CCCCCCCC(=O)OC[C@H](CO)OC(=O)CCCCCCC/C=C\C/C=C\CCCCC.O=P([O-])([O-])O
Status: approved, chemically balanced.

Enzymes curated in Swiss-Prot (2 proteins, 2 organisms):
- Homo sapiens (Human): LPIN1, Phosphatidate phosphatase LPIN1 (Q14693; physiological direction left-to-right; experimental; PMID:20231281)
- Mus musculus (Mouse): Lpin1, Phosphatidate phosphatase LPIN1 (Q91ZP3; physiological direction left-to-right; by similarity)

Literature: PMID:20231281
